# HAC1 regulon (part 2 of 2)

Organism: Candida parapsilosis CDC317
Source: YEASTRACT+
Targets: 2983 genes: 0 with DNA binding evidence, 2983 with expression evidence, 0 with both
Sign: positive means that the factor raises the gene's expression

CPAR2_703830, CPAR2_703840, CPAR2_703860, CPAR2_703870, CPAR2_703900, CPAR2_703910, CPAR2_703920, CPAR2_703930, CPAR2_703940, CPAR2_703950, CPAR2_703960, CPAR2_703980, CPAR2_704000, CPAR2_704020, CPAR2_704030, CPAR2_704050, CPAR2_704060, CPAR2_704070, CPAR2_704080, CPAR2_704100, CPAR2_704120, CPAR2_704140, CPAR2_704150, CPAR2_704160, CPAR2_704170,
CPAR2_704180, CPAR2_704210, CPAR2_704220, CPAR2_704230, CPAR2_704240, CPAR2_704250, CPAR2_704260, CPAR2_704270, CPAR2_704280, CPAR2_704300, CPAR2_704370, CPAR2_800020, CPAR2_800070, CPAR2_800150, CPAR2_800180, CPAR2_800220, CPAR2_800230, CPAR2_800240, CPAR2_800330, CPAR2_800340, CPAR2_800350, CPAR2_800370, CPAR2_800380, CPAR2_800400, CPAR2_800470,
CPAR2_800510, CPAR2_800520, CPAR2_800580, CPAR2_800610, CPAR2_800630, CPAR2_800920, CPAR2_800990, CPAR2_801040, CPAR2_801070, CPAR2_801100, CPAR2_801200, CPAR2_801210, CPAR2_801250, CPAR2_801310, CPAR2_801520, CPAR2_801570, CPAR2_801710, CPAR2_801720, CPAR2_801770, CPAR2_801840, CPAR2_801990, CPAR2_802000, CPAR2_802070, CPAR2_802110, CPAR2_802120,
CPAR2_802210, CPAR2_802220, CPAR2_802250, CPAR2_802350, CPAR2_802510, CPAR2_802550, CPAR2_802640, CPAR2_802670, CPAR2_802690, CPAR2_802720, CPAR2_802960, CPAR2_802980, CPAR2_803090, CPAR2_803190, CPAR2_803280, CPAR2_803620, CPAR2_803820, CPAR2_803850, CPAR2_803870, CPAR2_804150, CPAR2_804220, CPAR2_804230, CPAR2_804460, CPAR2_804550, CPAR2_804560,
CPAR2_804570, CPAR2_804670, PLB5, CPAR2_804740, CPAR2_804750, CPAR2_804780, CPAR2_804840, CPAR2_804850, CPAR2_804990, CPAR2_805010, CPAR2_805070, CPAR2_805210, CPAR2_805240, CPAR2_805300, CPAR2_805410, CPAR2_805430, CPAR2_805520, CPAR2_805620, CPAR2_805630, CPAR2_805700, CPAR2_805760, CPAR2_805840, CPAR2_805860, CPAR2_805920, CPAR2_805930,
CPAR2_805990, CPAR2_806000, CPAR2_806050, CPAR2_806140, CPAR2_806280, CPAR2_806310, CPAR2_806420, CPAR2_806510, CPAR2_806550, CPAR2_806620, CPAR2_806710, CPAR2_806730, CPAR2_806780, CPAR2_806840, CPAR2_806860, CPAR2_806880, CPAR2_806900, CPAR2_806910, CPAR2_806960, CPAR2_807080, CPAR2_807090, CPAR2_807200, CPAR2_807260, CPAR2_807360, CPAR2_807480,
CPAR2_807520, CPAR2_807530, CPAR2_807600, CPAR2_807700, CPAR2_807710, CPAR2_807720, CPAR2_807730, CPAR2_807740, CPAR2_807870, CPAR2_808070, CPAR2_808200, CPAR2_808310, CPAR2_808340, CPAR2_808350, CPAR2_808360, CPAR2_808370, CPAR2_808380, CPAR2_808390, CPAR2_808400, CPAR2_808700, CPAR2_808850, PLB51, CPR-C1, CPR-C2, DAC1,
DAG7, DED81, EFG1, FAV1, FAV2, FAV3, FPH1, GAD1, GAL1, GAL10, GAL102, GAL7, GAP2, GCF1, GCV1, GDH3, GDX1, GLK1, GRP2, HIP1, HIS7, HSP60, ICL1, ILV3, KGD1,
KRE1, LEU42, LIP1, LPD1, LSC1, MDJ1, MGE1, MLS1, MRPL4, NAR1, NCE103, NTC1, OLE1, OYE32, PGA23, PGA30, PGA6, PGA62, PIF1, PLB3, RBT1, RHD3, SADH, SAP7, SAPP1,
SAPP3, SFC1, SOU2, TNA1, TPO3, XOG1, YHM2, tG(GCC)2

RNA-seq analysis - WT vs TF Deletion (indirect evidence; PMID 30404939). Strain CLIB214. Condition: Grown overnight in YPD, inoculated in 60 ml YPD to an A600 of 0.2, and incubated at 30°C with shaking until A600 of 0.6 was reached. Fifteen milliliters of this culture was then supplemented with H2O and incubated for 1 h at 30°C. Transcription factor gene deletion. Genes positively regulated (791):
AAC1, ADH1, ALS3, APE3, COX15, CPAR2_100020, CPAR2_100040, CPAR2_100060, PGA4, CPAR2_100120, CPAR2_100170, CPAR2_100320, CPAR2_100360, CPAR2_100490, CPAR2_100610, CPAR2_100910, CPAR2_101020, CPAR2_101070, CPAR2_101160, CPAR2_101300, CPAR2_101350, CPAR2_101410, CPAR2_101420, CPAR2_101560, CPAR2_101570,
CPAR2_101610, CPAR2_101620, CPAR2_101680, CPAR2_101740, CPAR2_101760, CPAR2_101950, CPAR2_102040, CPAR2_102050, CPAR2_102090, CPAR2_102110, CPAR2_102190, CPAR2_102260, CPAR2_102310, CPAR2_102440, CPAR2_102630, CPAR2_102700, CPAR2_102820, CPAR2_102840, CPAR2_102880, CPAR2_102950, CPAR2_103090, CPAR2_103120, CPAR2_103220, CPAR2_103230, CPAR2_103350,
CPAR2_103450, CPAR2_103560, HAC1, CPAR2_103870, CPAR2_103930, CPAR2_103980, CPAR2_104170, CPAR2_104220, CPAR2_104420, CPAR2_104440, CPAR2_104450, CPAR2_104730, CPAR2_104750, CPAR2_104770, CPAR2_104800, CPAR2_104900, CPAR2_104960, CPAR2_105050, CPAR2_105070, CPAR2_105170, CPAR2_105300, CPAR2_105350, CPAR2_105390, CPAR2_105500, ERG3,
CPAR2_105560, CPAR2_105610, CPAR2_105700, CPAR2_105770, CPAR2_105960, CPAR2_105980, CPAR2_106030, CPAR2_106220, CPAR2_106230, CPAR2_106350, CPAR2_106380, CPAR2_106460, CPAR2_106690, CPAR2_106820, CPAR2_106870, CPAR2_106950, CPAR2_106970, CPAR2_106980, CPAR2_107000, CPAR2_107010, CPAR2_107060, CPAR2_107090, CPAR2_107160, CPAR2_107220, CPAR2_107280,
CPAR2_107340, CPAR2_107420, CPAR2_107470, CPAR2_107680, CPAR2_107810, CPAR2_107820, CPAR2_107850, CPAR2_107890, CPAR2_107900, CPAR2_108050, CPAR2_108100, CPAR2_108190, CPAR2_108280, CPAR2_108360, CPAR2_108370, CPAR2_108450, CPAR2_108530, ECM33, CPAR2_108650, CPAR2_108750, CPAR2_108770, CPAR2_108890, CPAR2_109290, CPAR2_109520, CPAR2_109530,
CPAR2_109540, CPAR2_109600, CPAR2_109630, CPAR2_109780, CPAR2_109800, CPAR2_109880, CPAR2_109900, CPAR2_110010, CPAR2_110070, CPAR2_110120, CPAR2_110240, CPAR2_110290, CPAR2_110330, CPAR2_110370, CPAR2_110410, CPAR2_110480, CPAR2_110490, CPAR2_200090, CPAR2_200250, CPAR2_200280, CPAR2_200310, CPAR2_200420, CPAR2_200660, CPAR2_200690, CPAR2_200720,
CPAR2_200730, CPAR2_200740, CPAR2_200840, CPAR2_200870, CPAR2_201100, CPAR2_201480, ERG2, CPAR2_201730, CPAR2_201760, CPAR2_202050, CPAR2_202130, CPAR2_202200, CPAR2_202240, CPAR2_202250, CPAR2_202260, CPAR2_202450, CPAR2_202540, CPAR2_202680, CPAR2_202770, CPAR2_202850, CPAR2_202910, CPAR2_203010, CPAR2_203020, CPAR2_203160, CPAR2_203390,
CPAR2_203480, CPAR2_203570, CPAR2_203760, CPAR2_203900, CPAR2_203930, CPAR2_204150, CPAR2_204170, CPAR2_204270, CPAR2_204520, CPAR2_204690, CPAR2_204700, CPAR2_204710, CPAR2_204830, CPAR2_204850, CPAR2_204970, CPAR2_205060, CPAR2_205250, CPAR2_205370, CPAR2_205530, CPAR2_205640, CPAR2_205670, CPAR2_205690, CPAR2_205920, CPAR2_205950, CPAR2_206020,
CPAR2_206030, CPAR2_206070, CPAR2_206080, CPAR2_206130, CPAR2_206270, CPAR2_206370, CPAR2_206420, CPAR2_206430, CPAR2_206440, CPAR2_206490, CPAR2_206520, CPAR2_206710, CPAR2_206820, CPAR2_206830, CPAR2_206860, CPAR2_206890, CPAR2_206910, CPAR2_207000, CPAR2_207020, CPAR2_207050, CPAR2_207200, CPAR2_207210, CPAR2_207300, CPAR2_207330, CPAR2_207350,
CPAR2_207590, CPAR2_207870, CPAR2_207900, CPAR2_207940, CPAR2_208020, CPAR2_208030, CPAR2_208040, CPAR2_208070, CPAR2_208080, CPAR2_208120, CPAR2_208130, CPAR2_208160, CPAR2_208190, CPAR2_208270, CPAR2_208300, CPAR2_208440, CPAR2_208580, CPAR2_208610, CPAR2_208620, CPAR2_208640, CPAR2_208670, CPAR2_208880, CPAR2_208950, CPAR2_208970, CPAR2_209020,
CPAR2_209080, CPAR2_209100, CPAR2_209120, CPAR2_209240, CPAR2_209310, CPAR2_209330, CPAR2_209350, CPAR2_209370, CPAR2_209420, CPAR2_209460, CPAR2_209530, CPAR2_209560, CPAR2_209690, CPAR2_209750, CPAR2_209760, CPAR2_209780, CPAR2_210040, CPAR2_210270, CPAR2_210290, CPAR2_210380, CPAR2_210480, CPAR2_210500, CPAR2_210550, CPAR2_210560, CPAR2_210570,
CPAR2_210580, CPAR2_210610, CPAR2_210680, CPAR2_210740, CPAR2_210780, CPAR2_210870, CPAR2_210890, CPAR2_210950, CPAR2_211190, CPAR2_211200, CPAR2_211220, CPAR2_211380, CPAR2_211460, CPAR2_211480, IDH2, CPAR2_211630, CPAR2_211690, CPAR2_211810, CPAR2_211900, CPAR2_211940, CPAR2_212030, CPAR2_212090, CPAR2_212150, CPAR2_212160, CPAR2_212220,
CPAR2_212250, CPAR2_212260, CPAR2_212290, CPAR2_212570, CPAR2_212630, CPAR2_212640, CPAR2_212650, CPAR2_212660, CPAR2_212680, CPAR2_212690, CPAR2_212700, CPAR2_212860, CPAR2_212870, CPAR2_213020, CPAR2_213130, CPAR2_213190, CPAR2_213210, CPAR2_213390, CPAR2_213430, NDT80, CPAR2_213670, CPAR2_213720, CPAR2_213760, CPAR2_213780, CPAR2_213960,
CPAR2_214050, CPAR2_214100, CPAR2_300230, CPAR2_300320, CPAR2_300330, CPAR2_300420, CPAR2_300430, CPAR2_300440, CPAR2_300730, CPAR2_300740, CPAR2_300780, CPAR2_300980, CPAR2_300990, CPAR2_301010, CPAR2_301110, CPAR2_301230, CPAR2_301290, CPAR2_301300, CPAR2_301310, CPAR2_301320, CPAR2_301350, CPAR2_301400, CPAR2_301430, CPAR2_301630, CPAR2_301700,
CPAR2_301790, CPAR2_301800, CPAR2_301820, CPAR2_301900, CPAR2_301910, CPAR2_302000, CPAR2_302100, CPAR2_302110, CPAR2_302180, CPAR2_302260, CPAR2_302510, CPAR2_302540, CPAR2_302555, CPAR2_302580, CPAR2_302830, CPAR2_302860, CPAR2_302940, CPAR2_303100, CPAR2_303120, CPAR2_303260, CPAR2_303350, CPAR2_303360, CPAR2_303580, CPAR2_303680, CPAR2_303810,
CPAR2_303820, CPAR2_303830, CPAR2_303870, CPAR2_303950, CPAR2_303990, CPAR2_304020, CPAR2_304030, CPAR2_304050, CPAR2_304100, CPAR2_304170, CPAR2_304300, CPAR2_304350, CPAR2_304360, CDR1B, CPAR2_400060, CPAR2_400160, CPAR2_400200, CPAR2_400400, CPAR2_400580, CPAR2_400620, CPAR2_400640, CPAR2_400950, CPAR2_400960, CPAR2_400970, CPAR2_401010,
CPAR2_401120, CPAR2_401130, CPAR2_401220, CPAR2_401230, CPAR2_401260, CPAR2_401360, CPAR2_401420, CPAR2_401440, CPAR2_401510, CPAR2_401550, CPAR2_401620, CPAR2_401640, CPAR2_401660, CPAR2_401680, CPAR2_401730, CPAR2_401740, CPAR2_401750, CPAR2_401910, CPAR2_402080, CPAR2_402090, CPAR2_402130, CPAR2_402140, CPAR2_402180, CPAR2_402440, CPAR2_402480,
CPAR2_402610, CPAR2_402700, CPAR2_402740, CPAR2_402860, CPAR2_402940, CPAR2_402970, CPAR2_403110, CPAR2_403120, CPAR2_403130, CPAR2_403170, CPAR2_403200, CPAR2_403260, CPAR2_403370, CPAR2_403660, CPAR2_403740, CPAR2_404020, CPAR2_404190, CPAR2_404220, CPAR2_404240, CPAR2_404260, CPAR2_404270, CPAR2_404280, CPAR2_404340, CPAR2_404380, CPAR2_404460,
CPAR2_404480, CPAR2_404590, CPAR2_404610, CPAR2_404710, ALS6, CPAR2_404810, CPAR2_404850, CPAR2_404960, CPAR2_404980, ERG6, CPAR2_405020, CPAR2_405050, CPAR2_405090, CPAR2_405210, CPAR2_405280, CPAR2_405300, CPAR2_405620, CPAR2_405670, CPAR2_405680, CPAR2_405730, CPAR2_405790, CPAR2_405830, CPAR2_406050, CPAR2_406150, CPAR2_406230,
CPAR2_406340, CPAR2_406410, CPAR2_406420, CPAR2_406640, CPAR2_406680, ERG9, CPAR2_407080, CPAR2_407170, CPAR2_407280, CPAR2_407360, CPAR2_407400, CPAR2_407420, CPAR2_407640, CPAR2_407690, CPAR2_407720, CPAR2_407900, CPAR2_407920, CPAR2_407940, CPAR2_500010, CPAR2_500030, CPAR2_500120, CPAR2_500160, CPAR2_500200, CPAR2_500240, CPAR2_500290,
CPAR2_500310, CPAR2_500490, CPAR2_500500, CPAR2_500550, CPAR2_500620, CPAR2_500630, CPAR2_500700, CPAR2_500950, CPAR2_501030, CPAR2_501050, CPAR2_501180, CPAR2_501190, CPAR2_501200, CPAR2_501300, CPAR2_501330, CPAR2_501370, CPAR2_501400, CPAR2_501530, CPAR2_501540, CPAR2_501620, CPAR2_501670, CPAR2_501710, CPAR2_501880, CPAR2_501890, CPAR2_501920,
CPAR2_501990, CPAR2_502000, CPAR2_502100, CHT2, CPAR2_502160, CPAR2_502260, CPAR2_502300, CPAR2_502380, CPAR2_502390, CPAR2_502610, CPAR2_502670, CPAR2_502690, CPAR2_502700, CPAR2_502810, CPAR2_502820, CPAR2_502900, ERG4, CPAR2_503070, CPAR2_503130, CPAR2_503140, CPAR2_503160, CPAR2_503180, CPAR2_503350, CPAR2_503410, CPAR2_503430,
CPAR2_503480, CPAR2_503500, CPAR2_503610, TOS1, CPAR2_503780, CPAR2_503900, CPAR2_504070, CPAR2_504080, CPAR2_600200, CPAR2_600240, CPAR2_600340, CPAR2_600370, CPAR2_600460, CPAR2_600480, CPAR2_600630, CPAR2_600670, CPAR2_600680, CPAR2_600750, CPAR2_600770, CPAR2_600900, CPAR2_600960, CPAR2_601040, ARR3, CPAR2_601080, CPAR2_601140,
CPAR2_601170, CPAR2_601240, CPAR2_601250, CPAR2_601310, CPAR2_601330, CPAR2_601360, CPAR2_601420, CPAR2_601460, CPAR2_601560, CPAR2_601580, CPAR2_601590, CPAR2_601870, CPAR2_601890, CPAR2_601900, CPAR2_601980, CPAR2_601990, CPAR2_602050, CPAR2_602070, CPAR2_602210, CPAR2_602230, CPAR2_602260, CPAR2_602430, CPAR2_602460, CPAR2_602500, CPAR2_602520,
CPAR2_602550, CPAR2_602590, CPAR2_602640, CPAR2_602650, CPAR2_602930, CPAR2_602950, CPAR2_603070, CPAR2_603100, CPAR2_603160, CPAR2_603260, CPAR2_603440, CPAR2_603460, CPAR2_603470, CPAR2_603510, CPAR2_603520, CPAR2_603530, CPAR2_603540, CPAR2_603570, CPAR2_603590, CPAR2_603610, CPAR2_603680, CPAR2_700650, CPAR2_700830, CPAR2_704010, REP1,
CPAR2_800230, CPAR2_800250, CPAR2_800260, CPAR2_800530, CPAR2_800560, CPAR2_800680, CPAR2_800720, CPAR2_800750, CPAR2_801150, CPAR2_801240, CPAR2_801260, CPAR2_801330, CPAR2_801360, CPAR2_801390, CPAR2_801440, CPAR2_801480, CPAR2_801490, CPAR2_801500, CPAR2_801590, CPAR2_801600, CPAR2_801630, CPAR2_801670, CPAR2_801870, CPAR2_801880, CPAR2_801890,
CPAR2_801900, CPAR2_801960, CPAR2_802020, CPAR2_802110, CPAR2_802240, CPAR2_802250, CPAR2_802340, CPAR2_802450, CPAR2_802570, CPAR2_802800, CPAR2_803040, CPAR2_803060, CPAR2_803130, CPAR2_803180, CPAR2_803200, CPAR2_803310, CPAR2_803450, CPAR2_803500, CPAR2_803540, CPAR2_803590, CPAR2_803680, CPAR2_803770, CPAR2_803860, CPAR2_803880, CPAR2_804060,
CPAR2_804090, CPAR2_804300, CPAR2_804340, CPAR2_804350, CPAR2_804380, CPAR2_804390, CPAR2_804450, CPAR2_804490, CPAR2_804510, CPAR2_804580, CPAR2_804630, CPAR2_804660, CPAR2_804670, CPAR2_804720, CPAR2_804740, CPAR2_804760, CPAR2_804900, CPAR2_804970, CPAR2_805000, CPAR2_805040, CPAR2_805160, CPAR2_805280, CPAR2_805320, CPAR2_805440, CPAR2_805490,
CPAR2_805510, CPAR2_805540, CPAR2_805850, CPAR2_805860, CPAR2_805900, CPAR2_806010, CPAR2_806020, CPAR2_806080, CPAR2_806120, CPAR2_806220, CPAR2_806320, CPAR2_806390, CPAR2_806500, CPAR2_806530, CPAR2_806580, CPAR2_806590, CPAR2_806600, CPAR2_806770, CPAR2_806810, CPAR2_806820, CPAR2_806850, CPAR2_806970, CPAR2_806980, CPAR2_807280, CPAR2_807540,
CPAR2_807670, CPAR2_807770, CPAR2_807880, CPAR2_807980, CPAR2_808010, CPAR2_808020, CPAR2_808040, CPAR2_808100, CPAR2_808160, CPAR2_808230, CPAR2_808270, CPAR2_808490, CPAR2_808530, CPAR2_808620, CPAR2_808640, CPAR2_808660, CPAR2_808670, CPAR2_808690, CPAR2_808760, CPAR2_808770, CPAR2_808890, CPAR2_808940, CPAR2_808960, CPAR2_808970, EFG1,
ERG11, FAS1, FAS2, FET3, FTR1, GAL10, GRP2, HGC1, HIS1, ILS1, ILV1, ILV3, ILV5, KGD1, LAT1, LIP2, LPD1, MDR1, MES1, MGE1, MNT2, NAG4, OLE1, OYE32, PDA1,
PDB1, PDC11, PDI1, PDR16, PGI1, PMA1, PTR2, RBT1, RPO41, SADH, THR1, TUF1, UPC2, VAS1, YWP1, ZWF1

RNA-seq analysis - WT vs TF Deletion (indirect evidence; PMID 30404939). Strain CLIB214. Condition: Grown overnight in YPD, inoculated in 60 ml YPD to an A600 of 0.2, and incubated at 30°C with shaking until A600 of 0.6 was reached. Fifteen milliliters of this culture was then supplemented with 5 mM DTT and incubated for 1 h at 30°C.Transcription factor gene deletion. Genes positively regulated (1045):
AIP2, ALS3, APC1, APE3, COX15, CPAR2_100020, CPAR2_100060, PGA4, CPAR2_100120, CPAR2_100140, CPAR2_100180, CPAR2_100190, CPAR2_100360, CPAR2_100370, CPAR2_100490, CPAR2_100620, CPAR2_100670, CPAR2_100680, CPAR2_100780, CPAR2_100790, CPAR2_100810, CPAR2_100850, CPAR2_100900, CPAR2_100900.1, CPAR2_100910,
CPAR2_101020, CPAR2_101040, CPAR2_101290, CPAR2_101300, CPAR2_101390, CPAR2_101420, CPAR2_101460, CPAR2_101550, CPAR2_101560, CPAR2_101570, CPAR2_101660, CPAR2_101710, CPAR2_101740, CPAR2_101760, CPAR2_101800, CPAR2_101910, CPAR2_101970, CPAR2_101980, CPAR2_102130, CPAR2_102160, CPAR2_102170, CPAR2_102300, CPAR2_102310, CPAR2_102380, CPAR2_102390,
CPAR2_102440, CPAR2_102530, CPAR2_102570, CPAR2_102720, CPAR2_102730, CPAR2_102740, CPAR2_102820, CPAR2_102850, CPAR2_102880, CPAR2_102900, CPAR2_102950, CPAR2_103170, CPAR2_103220, CPAR2_103230, CPAR2_103410, CPAR2_103480, CPAR2_103490, CPAR2_103520, CPAR2_103560, CPAR2_103580, CPAR2_103630, HAC1, CPAR2_103730, CPAR2_103820, CPAR2_103830,
CPAR2_103860, CPAR2_103890, CPAR2_103900, CPAR2_103930, CPAR2_103950, CPAR2_104010, CPAR2_104050, CPAR2_104120, CPAR2_104260, CPAR2_104270, CPAR2_104280, CPAR2_104410, CPAR2_104570, CPAR2_104580, CPAR2_104670, CPAR2_104770, CPAR2_104900, CPAR2_104910, CPAR2_104960, CPAR2_104970, CPAR2_104990, CPAR2_105300, CPAR2_105400, CPAR2_105470, ERG3,
CPAR2_105560, CPAR2_105610, CPAR2_105690, CPAR2_105740, CPAR2_105880, CPAR2_105890, CPAR2_105900, CPAR2_105910, CPAR2_105930, CPAR2_105980, CPAR2_106030, CPAR2_106180, CPAR2_106220, CPAR2_106250, CPAR2_106380, CPAR2_106460, CPAR2_106490, CPAR2_106510, CPAR2_106550, CPAR2_106670, CPAR2_106710, CPAR2_106760, CPAR2_106860, CPAR2_106870, CPAR2_106990,
CPAR2_107000, CPAR2_107010, CPAR2_107020, CPAR2_107060, CPAR2_107070, CPAR2_107090, CPAR2_107100, CPAR2_107110, CPAR2_107180, CPAR2_107210, CPAR2_107280, CPAR2_107340, CPAR2_107390, CPAR2_107430, CPAR2_107510, CPAR2_107610, CPAR2_107680, CPAR2_107730, CPAR2_107790, CPAR2_107800, CPAR2_107810, CPAR2_107820, CPAR2_107830, CPAR2_107890, CPAR2_107900,
CPAR2_108050, CPAR2_108170, CPAR2_108300, CPAR2_108440, CPAR2_108450, CPAR2_108500, CPAR2_108580, CPAR2_108650, CPAR2_108660, CPAR2_108680, CPAR2_108710, CPAR2_108740, CPAR2_108760, CPAR2_108820, CPAR2_108860, CPAR2_108880, CPAR2_108890, CPAR2_108970, CPAR2_109020, CPAR2_109090, CPAR2_109150, CPAR2_109190, CPAR2_109200, CPAR2_109340, CPAR2_109480,
CPAR2_109520, CPAR2_109530, CPAR2_109540, CPAR2_109610, CPAR2_109650, PHR2, CPAR2_109810, CPAR2_109890, CPAR2_109900, CPAR2_109950, CPAR2_110080, CPAR2_110330, CPAR2_110370, CPAR2_110410, CPAR2_110480, CPAR2_200090, CPAR2_200250, CPAR2_200260, CPAR2_200320, CPAR2_200350, CPAR2_200360, CPAR2_200420, CPAR2_200430, CPAR2_200550, CPAR2_200630,
CPAR2_200660, CPAR2_200670, CPAR2_200680, CPAR2_200710, CPAR2_200720, CPAR2_200730, CPAR2_200740, CPAR2_200760, CPAR2_200780, CPAR2_200800, CPAR2_200900, CPAR2_200910, CPAR2_200940, CPAR2_201150, CPAR2_201450, CPAR2_201480, ERG2, CPAR2_201570, CPAR2_201640, CPAR2_201650, CPAR2_201720, CPAR2_201730, CPAR2_201760, CPAR2_201770, CPAR2_201780,
CPAR2_201920, CPAR2_202010, CPAR2_202050, CPAR2_202100, CPAR2_202150, CPAR2_202170, CPAR2_202180, CPAR2_202260, CPAR2_202330, CPAR2_202370, CPAR2_202450, CPAR2_202540, CPAR2_202560, CPAR2_202630, CPAR2_202660, CPAR2_202680, CPAR2_202730, CPAR2_202770, CPAR2_202780, CPAR2_202790, CPAR2_203020, CPAR2_203080, CPAR2_203110, CPAR2_203120, CPAR2_203160,
CPAR2_203210, CPAR2_203260, CPAR2_203290, CPAR2_203320, CPAR2_203340, CPAR2_203390, CPAR2_203400, CPAR2_203490, CPAR2_203510, CPAR2_203560, CPAR2_203570, CPAR2_203740, CPAR2_203750, CPAR2_203790, CPAR2_203800, CPAR2_203810, CPAR2_203920, CPAR2_203930, CPAR2_204050, CPAR2_204200, CPAR2_204500, CPAR2_204520, CPAR2_204630, CPAR2_204650, CPAR2_204790,
CPAR2_204830, CPAR2_204900, CPAR2_204920, CPAR2_204930, CPAR2_204960, CPAR2_204980, CPAR2_205130, CPAR2_205160, CPAR2_205180, CPAR2_205250, CPAR2_205270, CPAR2_205310, CPAR2_205370, CPAR2_205390, CPAR2_205440, CPAR2_205530, CPAR2_205540, CPAR2_205550, CPAR2_205610, CPAR2_205820, CPAR2_205860, CPAR2_205910, CPAR2_206010, CPAR2_206060, CPAR2_206080,
CPAR2_206090, CPAR2_206240, CPAR2_206250, CPAR2_206280, CPAR2_206320, CPAR2_206360, CPAR2_206370, CPAR2_206400, CPAR2_206420, CPAR2_206440, CPAR2_206450, CPAR2_206510, CPAR2_206520, CPAR2_206610, CPAR2_206640, CPAR2_206670, CPAR2_206800, CPAR2_206870, CPAR2_206880, CPAR2_207020, CPAR2_207140, CPAR2_207170, CPAR2_207330, CPAR2_207360, CPAR2_207370,
CPAR2_207430, CPAR2_207490, CPAR2_207640, CPAR2_207650, CPAR2_207820, CPAR2_207900, CPAR2_207920, CPAR2_208120, CPAR2_208250, CPAR2_208270, CPAR2_208290, CPAR2_208380, CPAR2_208410, CPAR2_208460, CPAR2_208540, CPAR2_208580, CPAR2_208590, CPAR2_208620, CPAR2_208630, CPAR2_208760, CPAR2_208920, CPAR2_208950, CPAR2_208960, CPAR2_208970, CPAR2_209010,
CPAR2_209050, CPAR2_209060, CPAR2_209080, CPAR2_209110, CPAR2_209120, CPAR2_209160, CPAR2_209240, CPAR2_209370, GWT1, CPAR2_209540, CPAR2_209560, CPAR2_209670, CPAR2_209690, CPAR2_209700, CPAR2_209720, CPAR2_209740, CPAR2_209760, CPAR2_209970, CPAR2_209990, CPAR2_210000, CPAR2_210040, CPAR2_210180, CPAR2_210190, CPAR2_210210, CPAR2_210220,
CPAR2_210240, CPAR2_210270, CPAR2_210280, CPAR2_210380, CPAR2_210410, CPAR2_210530, CPAR2_210550, CPAR2_210560, CPAR2_210580, CPAR2_210610, CPAR2_210650, CPAR2_210720, CPAR2_210760, CPAR2_210830, CPAR2_210950, CPAR2_210960, CPAR2_210990, CPAR2_211140, CPAR2_211150, CPAR2_211220, CPAR2_211340, CPAR2_211360, CPAR2_211380, CPAR2_211410, CPAR2_211570,
CPAR2_211710, CPAR2_211830, CPAR2_211910, CPAR2_211930, CPAR2_211940, CPAR2_211950, CPAR2_211960, CPAR2_212020, CPAR2_212030, CPAR2_212090, CPAR2_212100, CPAR2_212220, CPAR2_212250, CPAR2_212260, CPAR2_212270, CPAR2_212290, CPAR2_212300, CPAR2_212340, CPAR2_212380, CPAR2_212630, CPAR2_212640, CPAR2_212650, CPAR2_212660, CPAR2_212820, CPAR2_213030,
CPAR2_213120, CPAR2_213210, CPAR2_213260, CPAR2_213530, CPAR2_213550, CPAR2_213610, NDT80, CPAR2_213750, CPAR2_213760, CPAR2_213780, CPAR2_213860, CPAR2_213910, CPAR2_213980, CPAR2_213990, CPAR2_214000, CPAR2_300080, CPAR2_300210, CPAR2_300300, CPAR2_300420, CPAR2_300540, CPAR2_300710, CPAR2_300760, CPAR2_300810, CPAR2_300820, CPAR2_300840,
CPAR2_300880, CPAR2_300910, CPAR2_300920, CPAR2_300940, CPAR2_300990, CPAR2_301010, CPAR2_301100, CPAR2_301110, CPAR2_301170, CPAR2_301270, CPAR2_301290, CPAR2_301300, CPAR2_301310, CPAR2_301320, CPAR2_301350, CPAR2_301360, CPAR2_301430, CPAR2_301440, CPAR2_301470, CPAR2_301570, CPAR2_301670, CPAR2_301800, CPAR2_301900, CPAR2_301910, CPAR2_301930,
CPAR2_302000, CPAR2_302020, CPAR2_302040, CPAR2_302060, CPAR2_302090, CPAR2_302110, CPAR2_302120, PHR1, CPAR2_302220, CPAR2_302260, CPAR2_302290, CPAR2_302300, CPAR2_302420, CPAR2_302440, CPAR2_302480, CPAR2_302500, CPAR2_302530, CPAR2_302640, CPAR2_302670, CPAR2_302680, CPAR2_302740, CPAR2_302800, CPAR2_302830, CPAR2_302840, CPAR2_302860,
CPAR2_302940, CPAR2_302960, CPAR2_303060, CPAR2_303100, CPAR2_303210, CPAR2_303260, CPAR2_303340, CPAR2_303350, CPAR2_303560, CPAR2_303580, CPAR2_303770, CPAR2_303800, CPAR2_303820, CPAR2_303920, CPAR2_303930, CPAR2_303990, CPAR2_304020, CPAR2_304030, CPAR2_304050, CPAR2_304230, CPAR2_304240, CPAR2_304350, CPAR2_304360, CDR1B, CPAR2_400070,
CPAR2_400150, CPAR2_400170, CPAR2_400200, CPAR2_400280, CPAR2_400380, CPAR2_400390, CPAR2_400490, CPAR2_400580, CPAR2_400620, CPAR2_400630, CPAR2_400640, CPAR2_400700, CPAR2_400730, CPAR2_400790, CPAR2_400920, CPAR2_400950, CPAR2_400960, CPAR2_401100, CPAR2_401150, CPAR2_401160, CPAR2_401190, CPAR2_401340, CPAR2_401510, CPAR2_401520, CPAR2_401540,
CPAR2_401550, CPAR2_401620, CPAR2_401630, CPAR2_401650, CPAR2_401660, CPAR2_401730, CPAR2_401750, CPAR2_401870, CPAR2_401960, CPAR2_402130, CPAR2_402160, CPAR2_402170, CPAR2_402180, CPAR2_402230, CPAR2_402340, CPAR2_402360, CPAR2_402390, CPAR2_402400, CPAR2_402420, CPAR2_402440, CPAR2_402450, CPAR2_402460, CPAR2_402480, CPAR2_402550, CPAR2_402610,
CPAR2_402620, CPAR2_402740, CPAR2_402750, CPAR2_402840, CPAR2_402850, CPAR2_402860, CPAR2_402930, CPAR2_403020, CPAR2_403100, CPAR2_403120, CPAR2_403130, CPAR2_403140, CPAR2_403200, CPAR2_403280, CPAR2_403310, CPAR2_403330, CPAR2_403350, CPAR2_403380, CPAR2_403410, CPAR2_403480, CPAR2_403490, CPAR2_403590, CPAR2_403660, CPAR2_403710, CPAR2_403750,
CPAR2_403760, CPAR2_403980, CPAR2_403990, CPAR2_404020, CPAR2_404050, CPAR2_404210, CPAR2_404220, CPAR2_404260, CPAR2_404270, CPAR2_404360, CPAR2_404400, CPAR2_404480, CPAR2_404490, CPAR2_404540, CPAR2_404610, CPAR2_404690, CPAR2_404710, CPAR2_404720, ALS11, ALS6, CPAR2_404810, CPAR2_404850, CPAR2_404960, CPAR2_404990, ERG6,
CPAR2_405050, CPAR2_405400, CPAR2_405490, CPAR2_405500, CPAR2_405530, CPAR2_405560, CPAR2_405600, CPAR2_405620, CPAR2_405690, CPAR2_405695, CPAR2_405700, CPAR2_405730, CPAR2_405790, CPAR2_405830, CPAR2_405900, CPAR2_405910, CPAR2_405940, CPAR2_406000, CPAR2_406110, CPAR2_406150, CPAR2_406180, CPAR2_406230, CPAR2_406340, CPAR2_406410, CPAR2_406490,
CPAR2_406580, CPAR2_406630, CPAR2_406660, CPAR2_406680, CPAR2_406710, ERG9, CPAR2_406870, CPAR2_407040, CPAR2_407080, CPAR2_407120, CPAR2_407360, CPAR2_407370, CPAR2_407380, CPAR2_407540, CPAR2_407640, CPAR2_407650, CPAR2_407720, CPAR2_407730, CPAR2_407760, CPAR2_407840, CPAR2_407850, CPAR2_407900, CPAR2_500120, CPAR2_500290, CPAR2_500300,
CPAR2_500340, CPAR2_500370, CPAR2_500530, CPAR2_500580, CPAR2_500620, CPAR2_500630, CPAR2_500700, CPAR2_500880, CPAR2_500950, CPAR2_500990, CPAR2_501190, CPAR2_501200, CPAR2_501220, CPAR2_501230, CPAR2_501300, CPAR2_501320, CPAR2_501330, CPAR2_501340, CPAR2_501400, CPAR2_501510, CPAR2_501530, CPAR2_501540, CPAR2_501580, CPAR2_501590, CPAR2_501700,
CPAR2_501710, CPAR2_501720, CPAR2_501870, CPAR2_501900, CPAR2_501910, CPAR2_501920, CPAR2_501980, CPAR2_501990, CPAR2_502100, CPAR2_502110, CHT2, CPAR2_502160, CPAR2_502230, CPAR2_502260, CPAR2_502300, CPAR2_502330, CPAR2_502350, CPAR2_502370, CPAR2_502380, CPAR2_502390, CPAR2_502400, CPAR2_502520, CPAR2_502570, CPAR2_502600, CPAR2_502610,
CPAR2_502670, CPAR2_502680, CPAR2_502710, CPAR2_502790, CPAR2_502810, CPAR2_502900, CPAR2_502910, ERG4, CPAR2_503000, CPAR2_503030, CPAR2_503070, CPAR2_503160, CPAR2_503180, CPAR2_503230, CPAR2_503310, CPAR2_503330, CPAR2_503380, CPAR2_503430, CPAR2_503480, CPAR2_503490, CPAR2_503500, CPAR2_503510, CPAR2_503580, CPAR2_503610, CPAR2_504040,
CPAR2_504070, CPAR2_504150, CPAR2_504190, CPAR2_504200, CPAR2_600010, CPAR2_600020, CPAR2_600060, CPAR2_600240, CPAR2_600280, CPAR2_600350, CPAR2_600360, CPAR2_600480, CPAR2_600490, CPAR2_600570, CPAR2_600630, CPAR2_600670, CPAR2_600690, CPAR2_600760, CPAR2_600830, CPAR2_600880, CPAR2_600900, CPAR2_600970, CPAR2_600980, CPAR2_601000, ARR3,
CPAR2_601080, CPAR2_601090, CPAR2_601240, CPAR2_601250, CPAR2_601310, CPAR2_601340, CPAR2_601350, CPAR2_601360, CPAR2_601370, CPAR2_601420, CPAR2_601430, CPAR2_601560, CPAR2_601650, CPAR2_601660, CPAR2_601890, CPAR2_601900, CPAR2_601960, CPAR2_601980, CPAR2_602070, CPAR2_602120, CPAR2_602140, CPAR2_602150, CPAR2_602230, CPAR2_602340, CPAR2_602350,
CPAR2_602430, CPAR2_602500, CPAR2_602600, CPAR2_602640, CPAR2_602650, CPAR2_602780, CPAR2_602990, CPAR2_603040, CPAR2_603070, CPAR2_603230, CPAR2_603240, CPAR2_603350, CPAR2_603390, CPAR2_603440, CPAR2_603460, CPAR2_603470, CPAR2_603510, CPAR2_603520, CPAR2_603550, CPAR2_603560, CPAR2_603570, CPAR2_603580, CPAR2_603610, CPAR2_603650, CPAR2_603680,
FAD2, CPAR2_700830, CPAR2_701470, CPAR2_701860, CPAR2_702300, CPAR2_702530, CPAR2_702580, CPAR2_702880, CPAR2_703370, CPAR2_703760, CPAR2_704010, CPAR2_800100, CPAR2_800110, CPAR2_800190, CPAR2_800260, CPAR2_800320, CPAR2_800430, CPAR2_800440, CPAR2_800450, CPAR2_800560, CPAR2_800650, CPAR2_800740, CPAR2_800750, CPAR2_800780, CPAR2_800790,
CPAR2_800840, CPAR2_800900, CPAR2_800940, CPAR2_801020, CPAR2_801030, CPAR2_801050, CPAR2_801150, CPAR2_801180, CPAR2_801220, CPAR2_801240, CPAR2_801260, CPAR2_801270, CPAR2_801390, CPAR2_801400, CPAR2_801470, CPAR2_801590, CPAR2_801600, CPAR2_801630, CPAR2_801680, CPAR2_801690, CPAR2_801700, FAD3, CPAR2_801890, CPAR2_801930, CPAR2_801970,
CPAR2_802040, CPAR2_802050, CPAR2_802060, CPAR2_802160, CPAR2_802170, CPAR2_802360, CPAR2_802420, CPAR2_802430, CPAR2_802450, CPAR2_802460, CPAR2_802470, CPAR2_802500, CPAR2_802610, CPAR2_802660, CPAR2_802730, CPAR2_802750, CPAR2_802870, CPAR2_802880, CPAR2_803060, CPAR2_803070, CPAR2_803080, CPAR2_803100, CPAR2_803130, CPAR2_803160, CPAR2_803180,
CPAR2_803210, CPAR2_803245, CPAR2_803290, CPAR2_803310, CPAR2_803330, CPAR2_803340, CPAR2_803360, CPAR2_803430, CPAR2_803480, CPAR2_803500, CPAR2_803540, CPAR2_803680, CPAR2_803720, CPAR2_803730, CPAR2_803770, CPAR2_803790, CPAR2_803860, CPAR2_803880, CPAR2_803950, CPAR2_804040, CPAR2_804090, CPAR2_804180, CPAR2_804190, CPAR2_804260, CPAR2_804280,
CPAR2_804290, CPAR2_804300, CPAR2_804340, CPAR2_804360, CPAR2_804370, CPAR2_804380, CPAR2_804390, CPAR2_804450, CPAR2_804490, CPAR2_804510, CPAR2_804520, CPAR2_804610, CPAR2_804630, CPAR2_804660, CPAR2_804810, CPAR2_804820, CPAR2_804970, CPAR2_805100, CPAR2_805160, CPAR2_805170, CPAR2_805250, CPAR2_805350, CPAR2_805360, CPAR2_805380, CPAR2_805490,
CPAR2_805510, CPAR2_805540, CPAR2_805600, CPAR2_805670, CPAR2_805800, CPAR2_805940, CPAR2_806020, CPAR2_806080, CPAR2_806100, CPAR2_806110, CPAR2_806120, CPAR2_806220, CPAR2_806230, CPAR2_806250, CPAR2_806320, CPAR2_806330, CPAR2_806390, CPAR2_806530, CPAR2_806580, CPAR2_806590, CPAR2_806600, CPAR2_806680, CPAR2_806700, CPAR2_806770, CPAR2_806810,
CPAR2_806850, CPAR2_806980, CPAR2_807020, CPAR2_807030, CPAR2_807060, CPAR2_807140, CPAR2_807150, CPAR2_807190, CPAR2_807220, CPAR2_807290, CPAR2_807320, CPAR2_807350, CPAR2_807370, CPAR2_807450, CPAR2_807670, CPAR2_807680, CPAR2_807770, CPAR2_807800, CPAR2_807880, CPAR2_807890, CPAR2_807920, CPAR2_807930, CPAR2_808000, CPAR2_808040, CPAR2_808050,
CPAR2_808090, CPAR2_808160, CPAR2_808530, CPAR2_808560, CPAR2_808680, CPAR2_808690, CPAR2_808710, CPAR2_808750, CPAR2_808760, CPAR2_808770, CPAR2_808830, CPAR2_808900, CPAR2_808940, CPAR2_808950, CPAR2_808970, CPAR2_809000, ERG11, FAS1, FAS2, FCY23, FET3, FUN31, GCD11, GCD7, GLN4,
HAM1, HGC1, HIS1, HSX11, ILV6, MNT2, MNX3, PDI1, PDR16, SCH9, SCR2, SCR3, SER1, SER33, SLS1, SMF12, SUP35, TUF1, TYS1, VID27

Systematic name: CPAR2_103720
